perfluorooctane sulfonic acid (part 36 of 39)
Mus musculus, Comparative Toxicogenomics Database, MeSH C076994

- [perfluorooctane sulfonic acid co-treated with Inulin] results in decreased expression of UBA2 mRNA (PMID 36331819)
- [perfluorooctane sulfonic acid co-treated with Pectins] results in decreased expression of UBA6 mRNA (PMID 36331819)
- [perfluorooctane sulfonic acid co-treated with Pectins] results in decreased expression of UBA7 mRNA (PMID 36331819)
- [perfluorooctane sulfonic acid co-treated with Inulin] results in increased expression of UBAP1 mRNA (PMID 36331819)
- [perfluorooctane sulfonic acid co-treated with Pectins] results in decreased expression of UBASH3B mRNA (PMID 36331819)
- [perfluorooctane sulfonic acid co-treated with Cellulose] results in increased expression of UBB mRNA (PMID 36331819)
- [perfluorooctane sulfonic acid co-treated with Inulin] results in increased expression of UBB mRNA (PMID 36331819)
- [perfluorooctane sulfonic acid co-treated with Pectins] results in increased expression of UBB mRNA (PMID 36331819)
- [perfluorooctane sulfonic acid co-treated with Cellulose] results in increased expression of UBB-PS mRNA (PMID 36331819)
- [perfluorooctane sulfonic acid co-treated with Cellulose] results in increased expression of UBC mRNA (PMID 36331819)
- [perfluorooctane sulfonic acid co-treated with Cellulose] results in increased expression of UBD mRNA (PMID 36331819)
- [perfluorooctane sulfonic acid co-treated with Pectins] results in increased expression of UBD mRNA (PMID 36331819)
- [perfluorooctane sulfonic acid co-treated with Cellulose] results in increased expression of UBE2C mRNA (PMID 36331819)
- [perfluorooctane sulfonic acid co-treated with Cellulose] results in increased expression of UBE2D1 mRNA (PMID 36331819)
- [perfluorooctane sulfonic acid co-treated with Inulin] results in increased expression of UBE2D1 mRNA (PMID 36331819)
- [perfluorooctane sulfonic acid co-treated with Pectins] results in increased expression of UBE2D1 mRNA (PMID 36331819)
- [perfluorooctane sulfonic acid co-treated with Cellulose] results in decreased expression of UBE2D2A mRNA (PMID 36331819)
- [perfluorooctane sulfonic acid co-treated with Cellulose] results in decreased expression of UBE2D3 mRNA (PMID 36331819)
- [perfluorooctane sulfonic acid co-treated with Inulin] results in decreased expression of UBE2E1 mRNA (PMID 36331819)
- [perfluorooctane sulfonic acid co-treated with Cellulose] results in decreased expression of UBE2E2 mRNA (PMID 36331819)
- [perfluorooctane sulfonic acid co-treated with Cellulose] results in decreased expression of UBE2E3 mRNA (PMID 36331819)
- [perfluorooctane sulfonic acid co-treated with Cellulose] results in increased expression of UBE2K mRNA (PMID 36331819)
- [perfluorooctane sulfonic acid co-treated with Cellulose] results in increased expression of UBE2L6 mRNA (PMID 36331819)
- [perfluorooctane sulfonic acid co-treated with Cellulose] results in increased expression of UBE2M mRNA (PMID 36331819)
- [perfluorooctane sulfonic acid co-treated with Inulin] results in decreased expression of UBE2N mRNA (PMID 36331819)
- [perfluorooctane sulfonic acid co-treated with Inulin] results in increased expression of UBE2O mRNA (PMID 36331819)
- [perfluorooctane sulfonic acid co-treated with Cellulose] results in increased expression of UBE2Q2 mRNA (PMID 36331819)
- [perfluorooctane sulfonic acid co-treated with Inulin] results in increased expression of UBE2Q2 mRNA (PMID 36331819)
- [perfluorooctane sulfonic acid co-treated with Cellulose] results in decreased expression of UBE2Z mRNA (PMID 36331819)
- [perfluorooctane sulfonic acid co-treated with Cellulose] results in decreased expression of UBE3C mRNA (PMID 36331819)
- [perfluorooctane sulfonic acid co-treated with Cellulose] results in decreased expression of UBE4A mRNA (PMID 36331819)
- [perfluorooctane sulfonic acid co-treated with Cellulose] results in increased expression of UBL4A mRNA (PMID 36331819)
- [perfluorooctane sulfonic acid co-treated with Inulin] results in increased expression of UBL4A mRNA (PMID 36331819)
- [perfluorooctane sulfonic acid co-treated with Pectins] results in increased expression of UBL4A mRNA (PMID 36331819)
- [perfluorooctane sulfonic acid co-treated with Cellulose] results in decreased expression of UBLCP1 mRNA (PMID 36331819)
- [perfluorooctane sulfonic acid co-treated with Cellulose] results in decreased expression of UBN1 mRNA (PMID 36331819)
- [perfluorooctane sulfonic acid co-treated with Pectins] results in decreased expression of UBN1 mRNA (PMID 36331819)
- [perfluorooctane sulfonic acid co-treated with Cellulose] results in increased expression of UBQLN2 mRNA (PMID 36331819)
- [perfluorooctane sulfonic acid co-treated with Inulin] results in increased expression of UBQLN2 mRNA (PMID 36331819)
- [perfluorooctane sulfonic acid co-treated with Pectins] results in increased expression of UBQLN2 mRNA (PMID 36331819)
- [perfluorooctane sulfonic acid co-treated with Cellulose] results in decreased expression of UBR2 mRNA (PMID 36331819)
- [perfluorooctane sulfonic acid co-treated with Cellulose] results in decreased expression of UBR5 mRNA (PMID 36331819)
- [perfluorooctane sulfonic acid co-treated with Pectins] results in increased expression of UBTD1 mRNA (PMID 36331819)
- [perfluorooctane sulfonic acid co-treated with Cellulose] results in increased expression of UBXN4 mRNA (PMID 36331819)
- [perfluorooctane sulfonic acid co-treated with Inulin] results in increased expression of UBXN4 mRNA (PMID 36331819)
- [perfluorooctane sulfonic acid co-treated with Pectins] results in increased expression of UBXN4 mRNA (PMID 36331819)
- [perfluorooctane sulfonic acid co-treated with Cellulose] results in increased expression of UBXN8 mRNA (PMID 36331819)
- [perfluorooctane sulfonic acid co-treated with Pectins] results in increased expression of UBXN8 mRNA (PMID 36331819)
- [perfluorooctane sulfonic acid co-treated with Cellulose] results in increased expression of UCHL1 mRNA (PMID 36331819)
- [perfluorooctane sulfonic acid co-treated with Pectins] results in increased expression of UCHL1 mRNA (PMID 36331819)
- [perfluorooctane sulfonic acid co-treated with Cellulose] results in increased expression of UCHL3 mRNA (PMID 36331819)
- [perfluorooctane sulfonic acid co-treated with Inulin] results in increased expression of UCHL3 mRNA (PMID 36331819)
- [perfluorooctane sulfonic acid co-treated with Cellulose] results in decreased expression of UCK1 mRNA (PMID 36331819)
- perfluorooctane sulfonic acid results in increased expression of and results in increased activity of UCP1 protein (PMID 26001964)
- UCP1 gene mutant form affects the susceptibility to perfluorooctane sulfonic acid (PMID 26001964)
- 6-chloro-2,3,4,9-tetrahydro-1H-carbazole-1-carboxamide inhibits the reaction [perfluorooctane sulfonic acid results in increased expression of UCP2 mRNA] (PMID 33689947)
- [perfluorooctane sulfonic acid co-treated with Cellulose] results in increased expression of UCP2 mRNA (PMID 36331819)
- [perfluorooctane sulfonic acid co-treated with Inulin] results in increased expression of UCP2 mRNA (PMID 36331819)
- [perfluorooctane sulfonic acid co-treated with Pectins] results in increased expression of UCP2 mRNA (PMID 36331819)
- perfluorooctane sulfonic acid inhibits the reaction [SRT1720 results in decreased expression of UCP2 mRNA] (PMID 33689947)
- [perfluorooctane sulfonic acid co-treated with Cellulose] results in increased expression of UGDH mRNA (PMID 36331819)
- [perfluorooctane sulfonic acid co-treated with Inulin] results in increased expression of UGDH mRNA (PMID 36331819)
- [perfluorooctane sulfonic acid co-treated with Pectins] results in increased expression of UGDH mRNA (PMID 36331819)
- [perfluorooctane sulfonic acid co-treated with Cellulose] results in decreased expression of UGGT1 mRNA (PMID 36331819)
- [Dietary Fats co-treated with perfluorooctane sulfonic acid] results in increased expression of UGT1A1 mRNA (PMID 32979393)
- [Dietary Fats co-treated with perfluorooctane sulfonic acid] results in increased expression of UGT1A1 protein (PMID 32979393)
- [perfluorooctane sulfonic acid co-treated with Cellulose] results in increased expression of UGT1A1 mRNA (PMID 36331819)
- [perfluorooctane sulfonic acid co-treated with Inulin] results in increased expression of UGT1A1 mRNA (PMID 36331819)
- [perfluorooctane sulfonic acid co-treated with Inulin] results in increased expression of UGT1A5 mRNA (PMID 36331819)
- [perfluorooctane sulfonic acid co-treated with Cellulose] results in increased expression of UGT1A9 mRNA (PMID 36331819)
- [perfluorooctane sulfonic acid co-treated with Inulin] results in increased expression of UGT1A9 mRNA (PMID 36331819)
- [perfluorooctane sulfonic acid co-treated with Pectins] results in increased expression of UGT1A9 mRNA (PMID 36331819)
- [perfluorooctane sulfonic acid co-treated with Cellulose] results in decreased expression of UGT2A3 mRNA (PMID 36331819)
- [perfluorooctane sulfonic acid co-treated with Pectins] results in decreased expression of UGT2A3 mRNA (PMID 36331819)
- [perfluorooctane sulfonic acid co-treated with Cellulose] results in decreased expression of UGT2B1 mRNA (PMID 36331819)
- [perfluorooctane sulfonic acid co-treated with Cellulose] results in increased expression of UGT2B34 mRNA (PMID 36331819)
- [perfluorooctane sulfonic acid co-treated with Inulin] results in increased expression of UGT2B34 mRNA (PMID 36331819)
- [perfluorooctane sulfonic acid co-treated with Pectins] results in increased expression of UGT2B34 mRNA (PMID 36331819)
- [perfluorooctane sulfonic acid co-treated with Cellulose] results in increased expression of UGT2B35 mRNA (PMID 36331819)
- [perfluorooctane sulfonic acid co-treated with Inulin] results in increased expression of UGT2B35 mRNA (PMID 36331819)
- [perfluorooctane sulfonic acid co-treated with Pectins] results in increased expression of UGT2B35 mRNA (PMID 36331819)
- [perfluorooctane sulfonic acid co-treated with Cellulose] results in increased expression of UGT2B36 mRNA (PMID 36331819)
- [perfluorooctane sulfonic acid co-treated with Inulin] results in increased expression of UGT2B36 mRNA (PMID 36331819)
- [perfluorooctane sulfonic acid co-treated with Pectins] results in increased expression of UGT2B36 mRNA (PMID 36331819)
- [perfluorooctane sulfonic acid co-treated with Cellulose] results in decreased expression of UGT2B37 mRNA (PMID 36331819)
- [perfluorooctane sulfonic acid co-treated with Cellulose] results in decreased expression of UGT2B38 mRNA (PMID 36331819)
- [perfluorooctane sulfonic acid co-treated with Inulin] results in increased expression of UGT2B5 mRNA (PMID 36331819)
- [perfluorooctane sulfonic acid co-treated with Cellulose] results in decreased expression of UGT3A1 mRNA (PMID 36331819)
- [perfluorooctane sulfonic acid co-treated with Pectins] results in decreased expression of UGT3A1 mRNA (PMID 36331819)
- [perfluorooctane sulfonic acid co-treated with Cellulose] results in decreased expression of UGT3A2 mRNA (PMID 36331819)
- [perfluorooctane sulfonic acid co-treated with Inulin] results in decreased expression of UGT8A mRNA (PMID 36331819)
- [perfluorooctane sulfonic acid co-treated with Cellulose] results in decreased expression of UHMK1 mRNA (PMID 36331819)
- [perfluorooctane sulfonic acid co-treated with Cellulose] results in decreased expression of UHRF2 mRNA (PMID 36331819)
- [perfluorooctane sulfonic acid co-treated with Inulin] results in decreased expression of UHRF2 mRNA (PMID 36331819)
- [perfluorooctane sulfonic acid co-treated with Cellulose] results in decreased expression of ULK1 mRNA (PMID 36331819)
- [perfluorooctane sulfonic acid co-treated with Inulin] results in decreased expression of ULK1 mRNA (PMID 36331819)
- [perfluorooctane sulfonic acid co-treated with Cellulose] results in decreased expression of ULK2 mRNA (PMID 36331819)
- [perfluorooctane sulfonic acid co-treated with Cellulose] results in decreased expression of UMAD1 mRNA (PMID 36331819)
- [perfluorooctane sulfonic acid co-treated with Cellulose] results in increased expression of UMPS mRNA (PMID 36331819)
- [perfluorooctane sulfonic acid co-treated with Cellulose] results in increased expression of UNC119 mRNA (PMID 36331819)
- [perfluorooctane sulfonic acid co-treated with Pectins] results in increased expression of UNC119 mRNA (PMID 36331819)
- [perfluorooctane sulfonic acid co-treated with Pectins] results in decreased expression of UNC13D mRNA (PMID 36331819)
- [perfluorooctane sulfonic acid co-treated with Inulin] results in decreased expression of UNC45A mRNA (PMID 36331819)
- [perfluorooctane sulfonic acid co-treated with Cellulose] results in increased expression of UNC93A mRNA (PMID 36331819)
- [perfluorooctane sulfonic acid co-treated with Inulin] results in increased expression of UNC93A mRNA (PMID 36331819)
- [perfluorooctane sulfonic acid co-treated with Cellulose] results in increased expression of UNC93A2 mRNA (PMID 36331819)
- [perfluorooctane sulfonic acid co-treated with Cellulose] results in increased expression of UNC93B1 mRNA (PMID 36331819)
- [perfluorooctane sulfonic acid co-treated with Cellulose] results in decreased expression of UNG mRNA (PMID 36331819)
- [perfluorooctane sulfonic acid co-treated with Inulin] results in decreased expression of UNG mRNA (PMID 36331819)
- [perfluorooctane sulfonic acid co-treated with Pectins] results in decreased expression of UNG mRNA (PMID 36331819)
- [perfluorooctane sulfonic acid co-treated with Cellulose] results in decreased expression of UOX mRNA (PMID 36331819)
- [perfluorooctane sulfonic acid co-treated with Inulin] results in decreased expression of UOX mRNA (PMID 36331819)
- [perfluorooctane sulfonic acid co-treated with Cellulose] results in decreased expression of UPF2 mRNA (PMID 36331819)
- [perfluorooctane sulfonic acid co-treated with Pectins] results in decreased expression of UPF2 mRNA (PMID 36331819)
- [perfluorooctane sulfonic acid co-treated with Cellulose] results in increased expression of UPP2 mRNA (PMID 36331819)
- [perfluorooctane sulfonic acid co-treated with Inulin] results in increased expression of UPP2 mRNA (PMID 36331819)
- [perfluorooctane sulfonic acid co-treated with Pectins] results in increased expression of UPP2 mRNA (PMID 36331819)
- [perfluorooctane sulfonic acid co-treated with Cellulose] results in decreased expression of UPRT mRNA (PMID 36331819)
- [perfluorooctane sulfonic acid co-treated with Cellulose] results in increased expression of UQCC2 mRNA (PMID 36331819)
- [perfluorooctane sulfonic acid co-treated with Cellulose] results in increased expression of UQCC3 mRNA (PMID 36331819)
- [perfluorooctane sulfonic acid co-treated with Inulin] results in increased expression of UQCR11 mRNA (PMID 36331819)
- [perfluorooctane sulfonic acid co-treated with Pectins] results in increased expression of UQCR11 mRNA (PMID 36331819)
- [perfluorooctane sulfonic acid co-treated with Cellulose] results in increased expression of UQCRC1 mRNA (PMID 36331819)
- [perfluorooctane sulfonic acid co-treated with Cellulose] results in decreased expression of URAD mRNA (PMID 36331819)
- [perfluorooctane sulfonic acid co-treated with Inulin] results in decreased expression of URAD mRNA (PMID 36331819)
- [perfluorooctane sulfonic acid co-treated with Pectins] results in decreased expression of URAD mRNA (PMID 36331819)
- [perfluorooctane sulfonic acid co-treated with Pectins] results in decreased expression of URB1 mRNA (PMID 36331819)
- [perfluorooctane sulfonic acid co-treated with Cellulose] results in increased expression of USE1 mRNA (PMID 36331819)
- [perfluorooctane sulfonic acid co-treated with Pectins] results in increased expression of USE1 mRNA (PMID 36331819)
- [perfluorooctane sulfonic acid co-treated with Cellulose] results in decreased expression of USF2 mRNA (PMID 36331819)
- [perfluorooctane sulfonic acid co-treated with Pectins] results in decreased expression of USF2 mRNA (PMID 36331819)
- [perfluorooctane sulfonic acid co-treated with Cellulose] results in decreased expression of USF3 mRNA (PMID 36331819)
- [perfluorooctane sulfonic acid co-treated with Cellulose] results in decreased expression of USO1 mRNA (PMID 36331819)
- [perfluorooctane sulfonic acid co-treated with Pectins] results in decreased expression of USO1 mRNA (PMID 36331819)
- [perfluorooctane sulfonic acid co-treated with Cellulose] results in decreased expression of USP12 mRNA (PMID 36331819)
- [perfluorooctane sulfonic acid co-treated with Cellulose] results in increased expression of USP14 mRNA (PMID 36331819)
- [perfluorooctane sulfonic acid co-treated with Cellulose] results in decreased expression of USP18 mRNA (PMID 36331819)
- [perfluorooctane sulfonic acid co-treated with Inulin] results in decreased expression of USP18 mRNA (PMID 36331819)
- [perfluorooctane sulfonic acid co-treated with Pectins] results in decreased expression of USP18 mRNA (PMID 36331819)
- [perfluorooctane sulfonic acid co-treated with Inulin] results in increased expression of USP2 mRNA (PMID 36331819)
- [perfluorooctane sulfonic acid co-treated with Pectins] results in increased expression of USP2 mRNA (PMID 36331819)
- [perfluorooctane sulfonic acid co-treated with Cellulose] results in increased expression of USP20 mRNA (PMID 36331819)
- [perfluorooctane sulfonic acid co-treated with Cellulose] results in decreased expression of USP24 mRNA (PMID 36331819)
- [perfluorooctane sulfonic acid co-treated with Cellulose] results in decreased expression of USP25 mRNA (PMID 36331819)
- [perfluorooctane sulfonic acid co-treated with Cellulose] results in decreased expression of USP36 mRNA (PMID 36331819)
- [perfluorooctane sulfonic acid co-treated with Pectins] results in decreased expression of USP36 mRNA (PMID 36331819)
- [perfluorooctane sulfonic acid co-treated with Pectins] results in decreased expression of USP4 mRNA (PMID 36331819)
- [perfluorooctane sulfonic acid co-treated with Cellulose] results in decreased expression of USP42 mRNA (PMID 36331819)
- [perfluorooctane sulfonic acid co-treated with Inulin] results in decreased expression of USP43 mRNA (PMID 36331819)
- [perfluorooctane sulfonic acid co-treated with Cellulose] results in decreased expression of USP45 mRNA (PMID 36331819)
- [perfluorooctane sulfonic acid co-treated with Inulin] results in increased expression of USP5 mRNA (PMID 36331819)
- [perfluorooctane sulfonic acid co-treated with Pectins] results in increased expression of USP50 mRNA (PMID 36331819)
- [perfluorooctane sulfonic acid co-treated with Cellulose] results in decreased expression of USP53 mRNA (PMID 36331819)
- [perfluorooctane sulfonic acid co-treated with Inulin] results in increased expression of USP54 mRNA (PMID 36331819)
- [perfluorooctane sulfonic acid co-treated with Cellulose] results in decreased expression of USP6NL mRNA (PMID 36331819)
- [perfluorooctane sulfonic acid co-treated with Pectins] results in decreased expression of USP6NL mRNA (PMID 36331819)
- [perfluorooctane sulfonic acid co-treated with Pectins] results in decreased expression of USP7 mRNA (PMID 36331819)
- [perfluorooctane sulfonic acid co-treated with Cellulose] results in decreased expression of USP9X mRNA (PMID 36331819)
- [perfluorooctane sulfonic acid co-treated with Pectins] results in decreased expression of USPL1 mRNA (PMID 36331819)
- [perfluorooctane sulfonic acid co-treated with Inulin] results in decreased expression of UST mRNA (PMID 36331819)
- [perfluorooctane sulfonic acid co-treated with Pectins] results in decreased expression of UTP15 mRNA (PMID 36331819)
- [perfluorooctane sulfonic acid co-treated with Inulin] results in decreased expression of UTP23 mRNA (PMID 36331819)
- [perfluorooctane sulfonic acid co-treated with Pectins] results in decreased expression of UTP23 mRNA (PMID 36331819)
- [perfluorooctane sulfonic acid co-treated with Cellulose] results in decreased expression of UVRAG mRNA (PMID 36331819)
- [perfluorooctane sulfonic acid co-treated with Pectins] results in decreased expression of UVRAG mRNA (PMID 36331819)
- [perfluorooctane sulfonic acid co-treated with Cellulose] results in increased expression of UVSSA mRNA (PMID 36331819)
- [perfluorooctane sulfonic acid co-treated with Cellulose] results in increased expression of VAC14 mRNA (PMID 36331819)
- [perfluorooctane sulfonic acid co-treated with Cellulose] results in decreased expression of VAMP2 mRNA (PMID 36331819)
- [perfluorooctane sulfonic acid co-treated with Cellulose] results in increased expression of VANGL1 mRNA (PMID 36331819)
- [perfluorooctane sulfonic acid co-treated with Cellulose] results in increased expression of VARS1 mRNA (PMID 36331819)
- [perfluorooctane sulfonic acid co-treated with Inulin] results in decreased expression of VASN mRNA (PMID 36331819)
- [perfluorooctane sulfonic acid co-treated with Cellulose] results in increased expression of VAT1 mRNA (PMID 36331819)
- [perfluorooctane sulfonic acid co-treated with Inulin] results in increased expression of VAT1 mRNA (PMID 36331819)
- [perfluorooctane sulfonic acid co-treated with Pectins] results in increased expression of VAT1 mRNA (PMID 36331819)
- [perfluorooctane sulfonic acid co-treated with Cellulose] results in increased expression of VCAM1 mRNA (PMID 36331819)
- [perfluorooctane sulfonic acid co-treated with Inulin] results in decreased expression of VCAM1 mRNA (PMID 36331819)
- [perfluorooctane sulfonic acid co-treated with Cellulose] results in increased expression of VCF1 mRNA (PMID 36331819)
- [perfluorooctane sulfonic acid co-treated with Cellulose] results in decreased expression of VCF2 mRNA (PMID 36331819)
- [perfluorooctane sulfonic acid co-treated with Cellulose] results in increased expression of VCP mRNA (PMID 36331819)
- [perfluorooctane sulfonic acid co-treated with Cellulose] results in increased expression of VCPKMT mRNA (PMID 36331819)
- [perfluorooctane sulfonic acid co-treated with Pectins] results in increased expression of VCPKMT mRNA (PMID 36331819)
- [perfluorooctane sulfonic acid co-treated with Cellulose] results in increased expression of VDAC1 mRNA (PMID 36331819)
- [perfluorooctane sulfonic acid co-treated with Cellulose] results in decreased expression of VEGFA mRNA (PMID 36331819)
- [perfluorooctane sulfonic acid co-treated with Cellulose] results in increased expression of VEGFB mRNA (PMID 36331819)
- [perfluorooctane sulfonic acid co-treated with Inulin] results in increased expression of VEGFB mRNA (PMID 36331819)
- [perfluorooctane sulfonic acid co-treated with Pectins] results in increased expression of VEGFB mRNA (PMID 36331819)
- [perfluorooctane sulfonic acid co-treated with Cellulose] results in decreased expression of VEZF1 mRNA (PMID 36331819)
- [perfluorooctane sulfonic acid co-treated with Inulin] results in decreased expression of VEZF1 mRNA (PMID 36331819)
- [perfluorooctane sulfonic acid co-treated with Cellulose] results in increased expression of VEZT mRNA (PMID 36331819)
- [perfluorooctane sulfonic acid co-treated with Cellulose] results in decreased expression of VGLL4 mRNA (PMID 36331819)
- [perfluorooctane sulfonic acid co-treated with Inulin] results in decreased expression of VGLL4 mRNA (PMID 36331819)
- [perfluorooctane sulfonic acid co-treated with Cellulose] results in increased expression of VIM mRNA (PMID 36331819)
- [perfluorooctane sulfonic acid co-treated with Pectins] results in increased expression of VIM mRNA (PMID 36331819)
- [perfluorooctane sulfonic acid co-treated with Cellulose] results in decreased expression of VIPR1 mRNA (PMID 36331819)
- [perfluorooctane sulfonic acid co-treated with Cellulose] results in increased expression of VLDLR mRNA (PMID 36331819)
- [perfluorooctane sulfonic acid co-treated with Pectins] results in increased expression of VLDLR mRNA (PMID 36331819)
- [perfluorooctane sulfonic acid co-treated with Cellulose] results in decreased expression of VMA21 mRNA (PMID 36331819)
- [perfluorooctane sulfonic acid co-treated with Cellulose] results in decreased expression of VMN2R20 mRNA (PMID 36331819)
- [perfluorooctane sulfonic acid co-treated with Cellulose] results in increased expression of VMN2R3 mRNA (PMID 36331819)
- [perfluorooctane sulfonic acid co-treated with Inulin] results in decreased expression of VMN2R3 mRNA (PMID 36331819)
- [perfluorooctane sulfonic acid co-treated with Inulin] results in decreased expression of VMN2R57 mRNA (PMID 36331819)
- [perfluorooctane sulfonic acid co-treated with Cellulose] results in decreased expression of VMO1 mRNA (PMID 36331819)
- [perfluorooctane sulfonic acid co-treated with Pectins] results in decreased expression of VMO1 mRNA (PMID 36331819)
- [perfluorooctane sulfonic acid co-treated with Pectins] results in increased expression of VMP1 mRNA (PMID 36331819)
- [perfluorooctane sulfonic acid co-treated with Cellulose] results in increased expression of VNN1 mRNA (PMID 36331819)
- [perfluorooctane sulfonic acid co-treated with Inulin] results in increased expression of VNN1 mRNA (PMID 36331819)
- [perfluorooctane sulfonic acid co-treated with Pectins] results in increased expression of VNN1 mRNA (PMID 36331819)
- [perfluorooctane sulfonic acid co-treated with Cellulose] results in increased expression of VNN3 mRNA (PMID 36331819)
- [perfluorooctane sulfonic acid co-treated with Pectins] results in increased expression of VNN3 mRNA (PMID 36331819)
- [perfluorooctane sulfonic acid co-treated with Cellulose] results in decreased expression of VPS13D mRNA (PMID 36331819)
- [perfluorooctane sulfonic acid co-treated with Pectins] results in decreased expression of VPS13D mRNA (PMID 36331819)
- [perfluorooctane sulfonic acid co-treated with Cellulose] results in increased expression of VPS29 mRNA (PMID 36331819)
- [perfluorooctane sulfonic acid co-treated with Inulin] results in increased expression of VPS29 mRNA (PMID 36331819)
- [perfluorooctane sulfonic acid co-treated with Pectins] results in increased expression of VPS29 mRNA (PMID 36331819)
- [perfluorooctane sulfonic acid co-treated with Cellulose] results in decreased expression of VPS33A mRNA (PMID 36331819)
- [perfluorooctane sulfonic acid co-treated with Pectins] results in decreased expression of VPS33A mRNA (PMID 36331819)
- [perfluorooctane sulfonic acid co-treated with Cellulose] results in decreased expression of VPS37A mRNA (PMID 36331819)
- [perfluorooctane sulfonic acid co-treated with Inulin] results in increased expression of VPS37B mRNA (PMID 36331819)
- [perfluorooctane sulfonic acid co-treated with Cellulose] results in decreased expression of VPS54 mRNA (PMID 36331819)
- [perfluorooctane sulfonic acid co-treated with Inulin] results in decreased expression of VSIG10 mRNA (PMID 36331819)
- [perfluorooctane sulfonic acid co-treated with Cellulose] results in increased expression of VSIG4 mRNA (PMID 36331819)
- [perfluorooctane sulfonic acid co-treated with Pectins] results in increased expression of VTI1A mRNA (PMID 36331819)
- [perfluorooctane sulfonic acid co-treated with Inulin] results in increased expression of VTI1B mRNA (PMID 36331819)
- [perfluorooctane sulfonic acid co-treated with Cellulose] results in decreased expression of VTN mRNA (PMID 36331819)
- [perfluorooctane sulfonic acid co-treated with Pectins] results in decreased expression of VTN mRNA (PMID 36331819)
- [perfluorooctane sulfonic acid co-treated with Cellulose] results in decreased expression of VWA5A mRNA (PMID 36331819)
- [perfluorooctane sulfonic acid co-treated with Cellulose] results in decreased expression of VWCE mRNA (PMID 36331819)
- [perfluorooctane sulfonic acid co-treated with Pectins] results in decreased expression of VWCE mRNA (PMID 36331819)
- [perfluorooctane sulfonic acid co-treated with Cellulose] results in decreased expression of WAPL mRNA (PMID 36331819)
- [perfluorooctane sulfonic acid co-treated with Cellulose] results in increased expression of WARS1 mRNA (PMID 36331819)
- [perfluorooctane sulfonic acid co-treated with Inulin] results in decreased expression of WASF1 mRNA (PMID 36331819)
- [perfluorooctane sulfonic acid co-treated with Cellulose] results in increased expression of WASHC1 mRNA (PMID 36331819)
- [perfluorooctane sulfonic acid co-treated with Pectins] results in increased expression of WASHC1 mRNA (PMID 36331819)
- [perfluorooctane sulfonic acid co-treated with Inulin] results in increased expression of WBP1 mRNA (PMID 36331819)
- [perfluorooctane sulfonic acid co-treated with Pectins] results in decreased expression of WBP11 mRNA (PMID 36331819)
- [perfluorooctane sulfonic acid co-treated with Cellulose] results in decreased expression of WBP1L mRNA (PMID 36331819)
- [perfluorooctane sulfonic acid co-treated with Pectins] results in decreased expression of WDFY2 mRNA (PMID 36331819)
- [perfluorooctane sulfonic acid co-treated with Cellulose] results in decreased expression of WDFY4 mRNA (PMID 36331819)
- [perfluorooctane sulfonic acid co-treated with Inulin] results in decreased expression of WDFY4 mRNA (PMID 36331819)
- [perfluorooctane sulfonic acid co-treated with Cellulose] results in decreased expression of WDHD1 mRNA (PMID 36331819)
- [perfluorooctane sulfonic acid co-treated with Cellulose] results in increased expression of WDR12 mRNA (PMID 36331819)
- [perfluorooctane sulfonic acid co-treated with Cellulose] results in increased expression of WDR18 mRNA (PMID 36331819)
